Organism: Homo sapiens

Regulation collected from pathway and interaction resources:
1. TP53 (Cellular tumor antigen p53) induces transcription of [this gene product] [TransmiR; PMID 17656095, 17823410, 19221490, 21205967, 22020437, 22844244]
2. FOXO3 (Forkhead box protein O3) induces transcription of [this gene product] [TransmiR; PMID 25578861]
3. SNAI1 (Zinc finger protein SNAI1) represses transcription of [this gene product] [TransmiR; PMID 22134354]
4. ZEB1 (Zinc finger E-box-binding homeobox 1) represses transcription of [this gene product] [TransmiR; PMID 22134354]

Target: hsa-miR-34b-3p
Identifier: MIMAT0004676